iETEC_1333: Valine, Leucine, and Isoleucine Metabolism
Organism: Escherichia coli ETEC H10407
16 reactions and 15 genes.

1. Dihydroxy-acid dehydratase (2,3-dihydroxy-3-methylbutanoate) (DHAD1), EC 4.2.1.9
   (R)-2,3-Dihydroxy-3-methylbutanoate → 3-Methyl-2-oxobutanoate + H2O  (cytosol)
   Genes: ETEC_4054
   Rhea 24810, 24811; KEGG R04441; MetaNetX MNXR97358

2. 2-isopropylmalate synthase (IPPS), EC 2.3.3.13
   3-Methyl-2-oxobutanoate + Acetyl-CoA + H2O → 3-Carboxy-3-hydroxy-4-methylpentanoate + CoA + H+  (cytosol)
   Genes: ETEC_0073
   Rhea 21527, 21525; KEGG R01213; MetaNetX MNXR100879

3. 2-isopropylmalate hydratase (IPPMIb), EC 4.2.1.33
   2-Isopropylmaleate + H2O ⇌ 3-Carboxy-3-hydroxy-4-methylpentanoate  (cytosol)
   Genes: ETEC_0070 and ETEC_0071
   Rhea 16293, 16295; KEGG R03968; MetaNetX MNXR100826

4. Valine transaminase (VALTA), EC 2.6.1.42, 2.6.1.6
   2-Oxoglutarate + L-Valine ⇌ 3-Methyl-2-oxobutanoate + L-Glutamate  (cytosol)
   Genes: ETEC_4053
   Rhea 24813, 24816; KEGG R01214; MetaNetX MNXR96230

5. Valine-pyruvate aminotransferase (VPAMTr_copy1), EC 2.6.1.66
   3-Methyl-2-oxobutanoate + L-Alanine ⇌ Pyruvate + L-Valine  (cytosol)
   Genes: ETEC_3815
   Rhea 22915, 22914; KEGG R01215; MetaNetX MNXR105217

6. 2-aceto-2-hydroxybutanoate synthase (ACHBS), EC 2.2.1.6
   2-Oxobutanoate + H+ + Pyruvate → (S)-2-Aceto-2-hydroxybutanoate + CO2  (cytosol)
   Genes: (ETEC_3964 and ETEC_3965) or (ETEC_0076 and ETEC_0077)
   Rhea 27657, 27655; KEGG R08648; MetaNetX MNXR95260

7. Ketol-acid reductoisomerase (2-Acetolactate) (KARA2), EC 1.1.1.86
   (S)-2-Aceto-2-hydroxybutanoate + H+ + NADPH ⇌ (R)-2,3-Dihydroxy-3-methylpentanoate + NADP+  (cytosol)
   Genes: ETEC_4057
   Rhea 13496, 13494; MetaNetX MNXR100902

8. Dihydroxy-acid dehydratase (2,3-dihydroxy-3-methylpentanoate) (DHAD2), EC 4.2.1.9
   (R)-2,3-Dihydroxy-3-methylpentanoate → (S)-3-Methyl-2-oxopentanoate + H2O  (cytosol)
   Genes: ETEC_4054
   Rhea 27694, 27696; KEGG R05070; MetaNetX MNXR97359

9. Isoleucine transaminase (ILETA), EC 2.6.1.42
   2-Oxoglutarate + L-Isoleucine ⇌ (S)-3-Methyl-2-oxopentanoate + L-Glutamate  (cytosol)
   Genes: ETEC_4053
   Rhea 24803, 24802; KEGG R02199; MetaNetX MNXR96228

10. Leucine transaminase (irreversible) (LEUTAi), EC 2.6.1.42, 2.6.1.6, 2.6.1.67
   4-Methyl-2-oxopentanoate + L-Glutamate → 2-Oxoglutarate + L-Leucine  (cytosol)
   Genes: ETEC_4053 or ETEC_4364
   Rhea 18323, 18324; KEGG R01090; MetaNetX MNXR96229

11. Acetolactate synthase (ACLS), EC 2.2.1.6
   H+ + 2 Pyruvate → (S)-2-Acetolactate + CO2  (cytosol)
   Genes: (ETEC_3964 and ETEC_3965) or (ETEC_0076 and ETEC_0077)
   Rhea 25252, 25251; KEGG R00226; MetaNetX MNXR95271

12. Ketol-acid reductoisomerase (2,3-dihydroxy-3-methylbutanoate) (KARA1), EC 1.1.1.86, 1.1.1.383
   (R)-2,3-Dihydroxy-3-methylbutanoate + NADP+ ⇌ (S)-2-Acetolactate + H+ + NADPH  (cytosol)
   Genes: ETEC_4057
   Rhea 22070, 22068; KEGG R04439; MetaNetX MNXR97523

13. 3-isopropylmalate dehydrogenase (IPMD), EC 1.1.1.85
   3-Carboxy-2-hydroxy-4-methylpentanoate + NAD+ → 3-Carboxy-4-methyl-2-oxopentanoate + H+ + NADH  (cytosol)
   Genes: ETEC_0072
   Rhea 10894, 10893; KEGG R04426; MetaNetX MNXR100878

14. 2-Oxo-4-methyl-3-carboxypentanoate decarboxylation (OMCDC), EC 1.1.1.85
   3-Carboxy-4-methyl-2-oxopentanoate + H+ → 4-Methyl-2-oxopentanoate + CO2  (cytosol)
   Genes: none (spontaneous)
   Rhea 25078, 25080; KEGG R01652; MetaNetX MNXR102180

15. 3-isopropylmalate dehydratase (IPPMIa), EC 4.2.1.33
   3-Carboxy-2-hydroxy-4-methylpentanoate ⇌ 2-Isopropylmaleate + H2O  (cytosol)
   Genes: ETEC_0070 and ETEC_0071
   Rhea 10679, 10677; KEGG R04001; MetaNetX MNXR100827

16. L-threonine deaminase (THRD_L), EC 4.3.1.19
   L-Threonine → 2-Oxobutanoate + Ammonium  (cytosol)
   Genes: ETEC_3385 or ETEC_4055
   Rhea 22108, 22111; KEGG R00996; MetaNetX MNXR104714